Data on one enzyme class from the literature (BRENDA) (part 17 of 17)
Natural substrates and products in Chromohalobacter salexigens: D-fructose 1,6-bisphosphate + H2O -> D-fructose 6-phosphate + phosphate [Pastor 2019]
Substrates and products in Anabaena sp. / Anabaena sp. 7120: D-fructose 1,6-diphosphate + H2O -> D-fructose 6-phosphate + phosphate [Tamoi 1998]
Substrates and products in Leptolyngbya boryana: D-fructose 1,6-diphosphate + H2O -> D-fructose 6-phosphate + phosphate [Tamoi 1998]
Natural substrates and products in Thermus thermophilus HB8 / ATCC 27634 / DSM 579: D-fructose 1,6-bisphosphate + H2O -> D-fructose 6-phosphate + phosphate [Soulimane 2010]
Substrates and products in Mycolicibacterium smegmatis ATCC 700084: D-fructose 1,6-diphosphate + H2O -> D-fructose 6-phosphate + phosphate [Goswami 2018]
Natural substrates and products in Chlamydomonas reinhardtii CC125: D-fructose 1,6-bisphosphate + H2O -> D-fructose 6-phosphate + phosphate [Dejtisakdi 2016]
Natural substrates and products in Rattus norvegicus Wistar: D-fructose 1,6-bisphosphate + H2O -> D-fructose 6-phosphate + phosphate [Droppelmann 2015]
Natural substrates and products in Synechococcus sp. PCC 7002 ATCC 27264 / Synechococcus sp. PCC 7002 PR-6: D-fructose 1,6-bisphosphate + H2O -> D-fructose 6-phosphate + phosphate [De Porcellinis 2018]
Natural substrates and products in Kluyveromyces marxianus UFS-2791: D-fructose 1,6-bisphosphate + H2O -> D-fructose 6-phosphate + phosphate [Schabort 2017]
Substrates and products in Archaeoglobus fulgidus ATCC 49558: D-fructose 1,6-bisphosphate + H2O -> D-fructose 6-phosphate + phosphate [Kawai 2008]
Natural substrates and products in Methanocaldococcus jannaschii ATCC 43067: D-fructose 1,6-bisphosphate + H2O -> D-fructose 6-phosphate + phosphate [Kawai 2008]
Natural substrates and products in Chromohalobacter salexigens DSM 3043: D-fructose 1,6-bisphosphate + H2O -> D-fructose 6-phosphate + phosphate [Pastor 2019]

Enzyme: EC 3.1.3.11: fructose-bisphosphatase.
Protein in Chromohalobacter salexigens: pfp (Q1QXC1) (cf. 2.7.1.90) [Pastor 2019]
Names used in Chromohalobacter salexigens: csal1534 [Pastor 2019]
Protein in Anabaena sp. / Anabaena sp. 7120: 7120 [Tamoi 1998]
Protein in Leptolyngbya boryana: studied in [Tamoi 1998]
Protein in Thermus thermophilus HB8 / ATCC 27634 / DSM 579: fbp (Q5SJM8) (ATCC 27634) [Soulimane 2010]
Protein in Mycolicibacterium smegmatis ATCC 700084: impA (A0QX86) (bifunctional enzyme,also functions as a inositol monphosphatase, EC 3.1.3.25) [Goswami 2018]
Protein in Chlamydomonas reinhardtii CC125: CHLRE_12g510650v5 (A8IKQ0) [Dejtisakdi 2016]
Protein in Rattus norvegicus Wistar: Fbp1 (P19112) [Droppelmann 2015]
Protein in Synechococcus sp. PCC 7002 ATCC 27264 / Synechococcus sp. PCC 7002 PR-6: SYNPCC7002_A1301 (B1XLK5) (i.e. Synechocystis sp. PCC 7002) [De Porcellinis 2018]
Protein in Kluyveromyces marxianus UFS-2791: studied in [Schabort 2017]
Protein in Archaeoglobus fulgidus ATCC 49558: suhB (O30298) (cf. EC 3.1.3.108, EC 3.1.3.25) [Kawai 2008]
Protein in Methanocaldococcus jannaschii ATCC 43067: suhB (Q57573), MJ0917 (Q58327) (suhB (Q57573): cf. EC 3.1.3.108; MJ0917 (Q58327): cf. EC 2.7.1.23 and EC 3.1.3.108) [Kawai 2008]
Protein in Chromohalobacter salexigens DSM 3043: pfp (Q1QXC1) (cf. 2.7.1.90) [Pastor 2019]
Protein in Glycine max: studied in [Reichert 2003]
Protein in Solanum tuberosum: potato [Reichert 2003]
Names used in unnamed organism: FBPase I [Verhees 2002]
Protein in Pyrobaculum calidifontis JCM 11548 / Pyrobaculum calidifontis VA1: fbp (A3MSD2) [Aziz 2017]
Protein in Synechococcus elongatus PCC 7942: Synpcc7942_0505 (Q31QY2) (bifunctional D-fructose 1,6-bisphosphatase class 2/sedoheptulose 1,7-bisphosphatase, EC 3.1.3.11 and EC 3.1.3.37, respectively) [Ogawa 2015c]

References:
[Tamoi 1998] Tamoi, M.; Murakami, A.; Takeda, T.; Shigeoka, S. Acquisition of a new type of fructose-1,6-bisphosphatase with resistance to hydrogen peroxide in cyanobacteria: molecular charactarization of the enzyme from Synechocystis PCC 6803 (1998), Biochim. Biophys. Acta, 1383, 232-244.
[Reichert 2003] Reichert, A.; Dennes, A.; Vetter, S.; Scheibe, R. Chloroplast fructose 1,6-bisphosphatase with changed redox modulation: comparison of the Galdieria enzyme with cysteine mutants from spinach (2003), Biochim. Biophys. Acta, 1645, 212-217.
[Verhees 2002] Verhees, C.H.; Akerboom, J.; Schiltz, E.; de Vos, W.M.; van der Oost, J. Molecular and biochemical characterization of a distinct type of fructose-1,6-bisphosphatase from Pyrococcus furiosus (2002), J. Bacteriol., 184, 3401-3405.
[Soulimane 2010] Soulimane, T. Thermus thermophilus encodes an archaeal-like fructose-1,6-bisphosphatase: purification of native and recombinant protein for structural studies (2010), Protein Expr. Purif., 74, 175-180.
[Aziz 2017] Aziz, I.; Rashid, N.; Ashraf, R.; Bashir, Q.; Imanaka, T.; Akhtar, M. Pcal_0111, a highly thermostable bifunctional fructose-1,6-bisphosphate aldolase/phosphatase from Pyrobaculum calidifontis (2017), Extremophiles, 21, 513-521 .
[Goswami 2018] Goswami, R.; Bondoc, J.M.G.; Wheeler, P.R.; Jafari, A.; Gonzalez, T.; Mehboob, S.; Movahedzadeh, F. Inositol monophosphatase A bifunctional enzyme in Mycobacterium smegmatis (2018), ACS Omega, 3, 13876-13881 .
[Dejtisakdi 2016] Dejtisakdi, W.; Miller, S. Overexpression of Calvin cycle enzyme fructose 1,6-bisphosphatase in Chlamydomonas reinhardtii has a detrimental effect on growth (2016), Algal Res., 14, 116-126 .
[Droppelmann 2015] Droppelmann, C.A.; Saez, D.E.; Asenjo, J.L.; Yanez, A.J.; Garcia-Rocha, M.; Concha, I.I.; Grez, M.; Guinovart, J.J.; Slebe, J.C. A new level of regulation in gluconeogenesis metabolic state modulates the intracellular localization of aldolase B and its interaction with liver fructose-1,6-bisphosphatase (2015), Biochem. J., 472, 225-237 .
[Ogawa 2015c] Ogawa, T.; Tamoi, M.; Kimura, A.; Mine, A.; Sakuyama, H.; Yoshida, E.; Maruta, T.; Suzuki, K.; Ishikawa, T.; Shigeoka, S. Enhancement of photosynthetic capacity in Euglena gracilis by expression of cyanobacterial fructose-1,6-/sedoheptulose-1,7-bisphosphatase leads to increases in biomass and wax ester production (2015), Biotechnol. Biofuels, 8, 80 .
[De Porcellinis 2018] De Porcellinis, A.J.; Noergaard, H.; Brey, L.M.F.; Erstad, S.M.; Jones, P.R.; Heazlewood, J.L.; Sakuragi, Y. Overexpression of bifunctional fructose-1,6-bisphosphatase/sedoheptulose-1,7-bisphosphatase leads to enhanced photosynthesis and global reprogramming of carbon metabolism in Synechococcus sp. PCC 7002 (2018), Metab. Eng., 47, 170-183 .
[Schabort 2017] Schabort, D.T.W.P.; Kilian, S.G.; du Preez, J.C. Elucidation of new condition-dependent roles for fructose-1,6-bisphosphatase linked to cofactor balances (2017), PLoS ONE, 12, e0177319 .
[Kawai 2008] Kawai, S.; Murata, K. Structure and function of NAD kinase and NADP phosphatase key enzymes that regulate the intracellular balance of NAD(H) and NADP(H) (2008), Biosci. Biotechnol. Biochem., 72, 919-930 .
[Pastor 2019] Pastor, J.; Borges, N.; Pagán, J.; Castanõ-Cerezo, S.; Csonka, L.; Goodner, B.; Reynolds, K.; Goncalves, L.; Argandonã, M.; Nieto, J.; Vargas, C.; Bernal, V.; Cánovas, M. Fructose metabolism in Chromohalobacter salexigens interplay between the Embden-Meyerhof-Parnas and Entner-Doudoroff pathways (2019), Microb. Cell Fact., 18, 134 .